EIF4E3: pathway-derived functional interactions
Reactome functional interaction network. Organism: Homo sapiens.

EIF4E3 is functionally linked, without direction, to [same complex] EIF4A1, EIF4A2, EIF4A3, EIF4G1, EIF4G2, EIF4G3.
EIF4E3 is functionally linked, without direction, to [shared input] ARIH1, EIF4E2, HERC5, ISG15, UBE2L6.